Pathway figure: ADE pathway evolution
Paper: Phenotypic and molecular evolution across 10,000 generations in laboratory budding yeast populations. Milo S Johnson, et al. eLife. 2021;10:e63910. PMC7815316, F7

Caption: (A) Simplified schematic of the adenine biosynthesis pathway. Circles represent metabolic intermediates; AIR is the toxic metabolic intermediate phosphoribosylaminoimidazole. Annotations represent the number of fixed nonsynonymous mutations in each gene (note that ADE5 and ADE7 are both products of the same gene). (B) Schematic of a fitness landscape with four possible states defined by whether ADE2 is functional and whether the ADE pathway upstream of ADE2 is functional. The small insets represent the state of the pathway in (A) at each position. Elevation in the landscape represents putative fitness differences, and the width of the arrows represents the putative mutation rates between the different states.
